Glycan: (GalA)3 (Glc)1
KEGG glycan G08379

## Properties
Mass: 708.5
Composition: (GalA)3 (Glc)1

## Cross-references
CCSD
:
39268
